(14E)-hexadec-14-enoyl-CoA (cpd31581) in ModelSEED biochemistry

formula C37H60N7O17P3S, charge -4, mass 999.899; SMILES C/C=C/CCCCCCCCCCCCC(=O)SCCNC(=O)CCNC(=O)[C@H](O)C(C)(C)COP(=O)([O-])OP(=O)([O-])OC[C@H]1O[C@@H](n2cnc3c(N)ncnc32)[C@H](O)[C@@H]1OP(=O)([O-])[O-]; InChIKey HIHIIKWURVKNRP-JVUDVJARSA-J

Synonyms: (14E)-hexadecenoyl-CoA; (14E)-hexadecenoyl-coenzyme A(4-); (E)-hexadec-14-enoyl-CoA(4-); (E)-hexadec-14-enoyl-coenzyme A(4-)

MetaCyc CPD-17469; ChEBI 85927

Formed in:
- O2 + 2 H+ + Palmitoyl-CoA + 2 FERROCYTOCHROME-B5 <=> 2 H2O + 2 FERRICYTOCHROME-B5 + (14E)-hexadec-14-enoyl-CoA (rxn45759)
- O2 + 2 H+ + Palmitoyl-CoA + 2 Fe(II)-[cytochrome b5] <=> 2 H2O + (14E)-hexadec-14-enoyl-CoA + 2 Fe(III)-[cytochrome b5] (rxn52239)